L-arginine biosynthesis in Chlorobium luteolum (strain DSM 273 / BCRC 81028 / 2530) (Pelodictyon luteolum)

Class: Amino-acid biosynthesis

Regulator: Arginine repressor, gene argR (Plut_1045), UniProt Q3B424
  Location: Cytoplasm
  Function: Regulates arginine biosynthesis genes.

Sub-pathway: L-arginine from L-ornithine and carbamoyl phosphate
Step 2 of 3: Argininosuccinate synthase, gene argG (Plut_1044), UniProt Q3B425, EC 6.3.4.5
  L-citrulline + L-aspartate + ATP = 2-(N(omega)-L-arginino)succinate + AMP + diphosphate + H(+) [RHEA:10932]
  Location: Cytoplasm
  Evidence for the pathway: by sequence model
Step 3 of 3: Argininosuccinate lyase, gene argH (Plut_1043), UniProt Q3B426, EC 4.3.2.1
  2-(N(omega)-L-arginino)succinate = fumarate + L-arginine [RHEA:24020]
  Location: Cytoplasm
  Evidence for the pathway: by sequence model

Sub-pathway: N(2)-acetyl-L-ornithine from L-glutamate
Step 2 of 4: Acetylglutamate kinase, gene argB (Plut_1047), UniProt Q3B422, EC 2.7.2.8
  N-acetyl-L-glutamate + ATP = N-acetyl-L-glutamyl 5-phosphate + ADP [RHEA:14629]
  Location: Cytoplasm
  Function: Catalyzes the ATP-dependent phosphorylation of N-acetyl-L-glutamate.
  Evidence for the pathway: by sequence model
